Organism: Cutibacterium acnes (strain DSM 16379 / KPA171202) (Propionibacterium acnes)

Member: Bifunctional protein GlmU, gene glmU (PPA0530), UniProt Q6AAD3, EC 2.7.7.23, 2.3.1.157
  alpha-D-glucosamine 1-phosphate + acetyl-CoA = N-acetyl-alpha-D-glucosamine 1-phosphate + CoA + H(+) [RHEA:13725]
  N-acetyl-alpha-D-glucosamine 1-phosphate + UTP + H(+) = UDP-N-acetyl-alpha-D-glucosamine + diphosphate [RHEA:13509]
  Cofactors: Mg(2+)
  Location: Cytoplasm
  Evidence for the pathway: by sequence model

Pathway: LPS lipid A biosynthesis (bacterial outer membrane biogenesis) in Cutibacterium acnes (strain DSM 16379 / KPA171202) (Propionibacterium acnes).
